Famciclovir Action Pathway (SMP0125885)

Organism: Homo sapiens
Category: Drug Action

Summary
Famciclovir is a nucleoside analog DNA polymerase inhibitor used for the treatment of recurrent cold sores and genital herpes in healthy patients and patients with HIV, and to manage herpes zoster. Famciclovir undergoes rapid biotransformation to the active antiviral compound penciclovir, which has inhibitory activity against herpes simplex virus types 1 (HSV-1) and 2 (HSV-2) and varicella zoster virus (VZV). Famciclovir is hydrolyzed into Desacetylfamciclovir which is hydrolyzed into 6-Deoxypenciclovir. 6-Deoxypenciclovir is then oxidated into Penciclovir. This is transported by drug transporters into the blood then to the infected cell. Viral thymidine kinase phosphorylates penciclovir to a monophosphate form. The monophosphate form of the drug is then converted to penciclovir triphosphate by cellular kinases.Penciclovir triphosphate inhibits the activity of DNA polymerase by competing with its substrate dGTP. Less Viral DNA is transported into the nucleus, therefore, less viral DNA is integrated into the host DNA. Less viral proteins produced, fewer viruses can form.

Proteins
Multidrug resistance-associated protein 4 (ABCC4, O15439); Solute carrier organic anion transporter family member 1B1 (SLCO1B1, Q9Y6L6); Nucleoside diphosphate kinase A (NME1, P15531)

Compounds and other labels in the diagram
Acetic acid; Famciclovir; Hydroxide; Magnesium; Oxygen; Penciclovir; Phosphate; Pyrophosphate; Triphosphate; Water

References
PMID 9224775, PMID 17016423, PMID 16033961, PMID 19895215, PMID 19228073, PMID 11752352, PMID 17488477, PMID 29126136, PMID 2509941, PMID 1851158, PMID 7916650, PMID 18300232, PMID 9661885, PMID 12105214, PMID 10358072, PMID 10601278, PMID 10644574